CCDC60: innate immunity interactions
Curated in InnateDB. Organism: Homo sapiens.

- APP interacts with CCDC60 (physical association). protein array, PMID 21832049